# DIG1 regulon (part 1 of 2)

Organism: Saccharomyces cerevisiae S288c
Source: YEASTRACT+
Targets: 3193 genes: 0 with DNA binding evidence, 3193 with expression evidence, 0 with both
Sign: positive means that the factor raises the gene's expression

Microarray analysis - wt vs TF mutant (indirect evidence; Reimand 2010, PMID 20385592). Strain S288c. Condition: YPD medium; mid-log phase. Genes negatively regulated (1):
TVS1

Microarray analysis - wt vs TF mutant (indirect evidence; Reimand 2010, PMID 20385592). Strain S288c. Condition: YPD medium; mid-log phase. Genes positively regulated (1):
YML094C-A

mCherry fluorescence WT vs N-terminus fluorescence tag fusion (indirect evidence; Pincus 2013, PMID 23554854). Strain S288c. Condition: 20 nM pheromone in a DELTAdig1 background. Genes positively regulated (1):
STE12

R-SGA WT vs TF mutant (indirect evidence; Kahana-Edwin 2013, PMID 24236068). Strain S288c. Condition: diplod cells - minimal medium. Genes positively regulated (1):
IME1

RT-PCR - wt vs. TF mutant (indirect evidence; Chow 2019, PMID 30842272). Strain S1278b. Condition: YEP-Gal (2% agar), 24h. Genes negatively regulated (1):
SUC2

Microarray analysis - WT vs TF Deletion (indirect evidence; Reimand 2010, PMID 20385592). Strain BY4741; S288C; R1158. Condition: Standard YPD conditions Dataset ewxtracted from The Longhorn Array Database (LAD). Transcription factor gene deletion. Genes positively regulated (229):
YBR089W, FES1, OPY1, RIB7, ARL1, TYR1, ATG12, GPX2, YPT10, DPB3, KAR4, RRP7, FUS1, RVS161, YCR099C, GUD1, RPL31A, YRB1, EMC10, PAA1, CPR1, HMO1, YDR209C, CPP2, HTB1,
HTA1, GLO2, YDR327W, FCF1, MFA1, VPS60, APA2, SMB1, EDC2, UBC6, SPT15, RPL22B, GYP8, STE2, ARO2, MLC1, AGA2, RPL24A, VMA7, THG1, RPS25A, RPL11B, DBF2, RRP46, PRE9,
LSB1, YGR137W, SKI6, PUP2, GOS1, GPA1, RPL27A, ARD1, ARG4, FSH1, CUP1-1, CUP1-2, PTC7, CDC12, RPN10, PPX1, SEC28, AGE2, BAR1, EST3, ASG7, ERG20, LSM1, YJL009W, NNF1,
MGM101, URA1, YRA2, YKT6, RPS27A, MRP8, OAC1, VPH2, ATP7, MRT4, CAP1, MET14, YKR012C, PRY2, SED5, COX12, MLO50, RPL10, SIC1, SRN2, STM1, RNH203, RPS31, UPS2, TOS4,
HCR1, CLB4, CPR6, GPN3, SEC22, NNT1, COQ11, SEC72, YLR294C, ATP14, RPL38, ORM2, VPS38, URA4, RPN13, TSR2, RPS1A, SST2, YML119W, CTK3, GIM5, RPL6A, RPS1B, MIX17, AIM34,
ARG7, ABF2, MED11, DPI35, RPL13B, FDO1, EAR1, ORA1, TAF9, TIF11, YMR294W-A, GSR1, DYN3, YMR304C-A, SCW10, PRE5, YMR321C, RFA2, ZIM17, YNL266W, GIS2, SUI1, YNL146W, YNL109W, YNL108C,
YAF9, RPS7B, NIS1, YNL058C, YNL057W, OCA2, COG5, HHT2, HHF2, PYP1, RPC34, ARC35, AGA1, DCP1, RIB4, CDC33, HRT1, MDY2, ZEO1, WRS1, RIB2, OPI10, BUB3, CYC2, TMC1,
MSA1, CDC21, HIS3, YOR203W, RPB10, STE4, RCN2, ISU2, DSE3, RBL2, CAF20, YOR277C, YOR283W, MUM3, MBF1, RPL20B, SNC2, YOR342C, SCP1, RPS12, SAM4, RPL36B, SSO1, AFT2, OXR1,
PRM4, FRK1, TAF14, HHO1, SPC29, TFB2, IDI1, RPS6A, RPS9A, YPL071C, RGL1, DIG1, MET31, YFS1, SWI1, SUT2, TIP41, ARO7, LTP1, SRP54, YBL028C, LSM2, HTA2, HHF1, HHT1,
UBC4, TEC1, RFC5, YIL080W

Microarray analysis - WT vs TF Deletion (indirect evidence; Reimand 2010, PMID 20385592). Strain BY4741; S288C; R1158. Condition: Standard YPD conditions Dataset ewxtracted from The Longhorn Array Database (LAD). Transcription factor gene deletion. Genes negatively regulated (52):
YBR090C, PHO5, AGP2, SLI15, PHM6, PHO8, AGE1, MIG3, XRN1, CWH41, UGA1, KSS1, YHB1, YHR212C, YHR213W, YHR214W, YHR214W-A, PHO12, PAN1, CBF1, PGU1, PAP1, DBP7, PTR2, YLL067C,
PSR2, ASP3-1, YLR156W, YLR161W, BNA5, YLR232W, RCH1, GCV2, YNL205C, MDG1, AQR1, CSS3, ENB1, NDJ1, PSK2, TCB1, GPB1, CAM1, CTF19, IRC15, ARR1, YAR064W, YAR068W, PHO11, FUI1,
NET1, LOH1

RNA-seq analysis - TF Over-expression vs WT (indirect evidence; Cromie 2017, PMID 28673928). Strain F45. Condition: Yeast cultures were grown in synthetic (SM) or rich (YP) medium to OD 600 of 1.0. Genes positively regulated (1584):
SEO1, YMC2, VID24, LYS2, TKL2, TEF2, GRS1, PTC4, VMA2, AGP2, ATG42, IRA1, MAK5, SUP45, ADH5, RTC2, APD1, ICS2, EXO5, SMY2, SWD3, FZO1, RPS6B, MBA1, RPS9B,
RIM2, PGI1, FTH1, DUR12, PYC2, YBR220C, PDB1, PCS60, VHC1, PRP5, AAG1, GPX2, HIS7, ARO4, DUT1, SHM1, SLM6, EFM2, HSM3, CHK1, RIF1, PPS1, DUG2, SSH1, APE3,
YBR287W, APM3, CTP1, VBA2, SUL1, PCA1, MAL31, MAL32, CHA1, MRC1, KRR1, SPB1, LRE1, KTA1, EMC1, YCL042W, GLK1, ATG22, GFD2, HIS4, FRM2, AGP1, KCC4, LEU2, NFS1,
SGF29, STP22, LDB16, SAT4, ADP1, CWH43, HSP30, YCR023C, NPP1, FEN2, RPS14A, ELO2, PHO87, PER1, RRT12, BUD23, ARE1, THR4, PWP2, TVS1, BUD31, SED4, ATG15, PAT1, PTC6,
SRB8, RDS1, HXT15, YDL241W, PHO13, BRE4, SSB1, FMP45, TIM22, GDH2, PRR2, UGA4, NHP2, HEM3, ACK1, GGC1, SNF3, UFD2, RBS1, VMA1, MRX19, PCL9, DLD2, DLD1, GLT1,
UGA3, SFA1, NRP1, CDC9, DHH1, CMR1, SAS10, RPC53, NOP14, COP1, CCT4, RPL35B, CDC48, UBP1, NUP84, TRM3, POL3, PMT1, PMT5, UBX3, ASM4, SUB2, RPS16B, RPL13A, AHK1,
IDP1, SYO1, TSR1, USO1, PSA1, MCH1, STP4, SIT4, MTF2, PRP11, SIR2, NAT1, PRM7, BSC1, PUS9, GPR1, SLM3, DBP10, RTK1, OSH2, TSC13, NOP1, MED2, MCD1, SNQ2,
KCS1, GCV1, SES1, RPS11A, REG1, ARO3, EHD3, KRS1, ENA2, ENA1, HEM13, BAP3, HEM12, DBF4, PST1, MAK21, LCB2, RPS13, IPT1, TPS2, VPS41, PDC2, RRP8, VTC5, ILT1,
RLI1, GIS1, ARX1, TMS1, TMN2, TRS85, FOB1, ALT2, MRPL1, VBA4, TRM1, SWF1, ARO1, YCF1, MKC7, KGD2, NUM1, HOM2, TRM82, SUP35, RSM24, CCT6, RVB1, MSS116, RKM2,
COQ4, MSC2, UME6, GCD6, TCP1, ADR1, ADK1, HEM1, RTN1, LYS4, MRPL7, SEC26, AMD2, VHS1, RKM4, YDR262W, DIN7, AKR1, HEL2, CIA1, MSW1, PMP3, DPP1, HRQ1, SSD1,
SUR2, BFR2, PRO1, PFU1, SSF2, HIM1, ASP1, MRPL35, UTP4, YSP2, GPI8, MSN5, MRPS28, YDR341C, HXT7, HXT6, MRP1, YPS7, YPQ2, TRP4, ESC2, ESF1, BCS1, ARH1, RPP2B,
EFT2, CIN10, UBA2, SXM1, UTP5, HPT1, DIT1, PDR15, ADE8, SIZ1, RRP17, ERD1, SYF1, RPL12B, SNX41, BNA7, TIF35, CYM1, NPL3, GPI17, PPZ2, RPS17B, UTP6, RPS18A, PPN1,
PFA5, SPP41, RMT2, PKH3, UGO1, RPL27B, KRE2, RIB3, IZH1, PUF6, PLM2, PSP1, GRH1, URC2, CAB1, STL1, PAD1, DSF1, HXT13, SIT1, CAN1, NPR2, POL5, RPL12A, MAK10,
RML2, FRD1, GLY1, GTA1, UTR2, UTR4, ANP1, HYP2, MCM3, SPF1, BUD16, VMA3, RIP1, URA3, PXP1, MMS21, VAC8, GLC3, MNN1, FMP52, YND1, NUG1, ISC1, GCD11, ARB1,
ACA1, TPA1, HOM3, HIS1, FCY2, FCY21, FCY22, CEM1, ARG56, RNR1, ALD5, RPS24A, SER3, UTP7, ILV1, AIM10, DOT6, TRP2, MET6, PRS2, RPS8B, KAP123, SPR6, SLX8, RPL23B,
DSE1, RSP5, LCP5, EMP65, COX15, SPI1, PET122, MYG1, RAD4, PAB1, RPH1, RAD3, GRX4, PDA1, AGP3, ZNF1, SEC53, OTU1, FET5, RPO41, CAF16, BST1, BUD27, CDC4, SAD1,
GCN20, AIP5, CSS2, HIS2, MET10, RPL2A, PHO4, RSC8, IRC5, BNA6, YPS5, YGL258W-A, FZF1, HXK2, GUS1, CSE1, MTO1, YGL235W, ADE57, SAP4, VRG4, SDT1, COG1, CLG1, SKI8,
VAM7, SPT16, ARO8, MCM6, GCN1, YGL193C, IME4, COX4, TPN1, STR3, MPT5, XRN1, ROK1, SUA5, PMR1, RCK1, INO80, ARO2, RPL9A, RRT6, MRF1, GPI10, YGL140C, FLC3, RPL1B,
RSM23, RPS2, PRP43, YGL114W, RMD9, RPL28, LSG1, SRM1, PAN2, NUP145, GUP1, DBP3, HNM1, RPL7A, MNP1, MRH4, PYC1, SDS23, OLE1, HEM2, RPL30, SCW11, CWH41, TRP5, STT3,
ATE1, PUF4, ERG4, LEU1, PMA1, PMC1, COG7, PEX31, SEC9, YGR017W, UGA1, MTL1, GSC2, RPL26B, YGR035C, CAX4, NQM1, FMP48, ERG25, ADE6, COX18, VHT1, ROM1, TOM20, GCD2,
MRP13, RPL11B, PIL1, CTT1, NNF2, UTP22, VAS1, NOP7, CLB6, SHY1, SPT6, NUP57, MEP1, PPT1, ASN2, UTP8, PHB1, TPO2, ENP2, CYS4, CHO2, NSR1, TIF4631, MRPS35, PUS6,
ERG1, RNR4, QCR9, TYS1, TFG1, HGH1, CRH1, HIP1, YPP1, PMT6, ELP2, YGR201C, ADE3, SER2, RPS0A, GPI1, CCH1, DIE2, NAS6, SPG1, PFK1, SDA1, BRF1, MTM1, TNA1,
MES1, YGR266W, CWC22, YOR1, ZUO1, BIO2, IMA1, MAL13, MAL12, ARN1, EFM1, MUP3, RPL8A, OCA5, SPO11, YHL017W, RPS20, PRS3, YHL008C, LAG1, RPL14B, ERG11, TDA3, ARG4, DED81,
YHR020W, MAS2, YHI9, ERC1, YHR033W, PUT2, MSC7, SMF2, RPP1, SSZ1, RRP3, SSF1, DYS1, RRP4, ERG7, QNS1, YHR078W, NAM8, GAR1, HXT4, HXT5, APE4, MSH1, CIA2, EPT1,
FUR1, YHR131C, ECM14, NSG1, SPS100, DSE2, MRPL6, IMP3, SKG6, MTC6, RTT107, YAP1801, SOL3, NMD3, SPC97, STB5, SVP26, ERG9, MDM31, UTP9, RIX1, AIM18, RPS4B, MNL1, BAT1,
CSS1, YIL165C, NIT1, YIL163C, SUC2, COA1, GUT2, SLN1, PAN6, CCT2, TMA108, FLX1, RPL16A, ASG1, MET18, RRT14, KGD1, QDR2, HIS5, NUP159, HOS4, HPM1, YIL108W, SHQ1, LYS12,
UTP25, AVT7, AIM19, KTR7, AIR1, THS1, RPN2, SER33, MAM33, EFM4, YIL054W, GPP1, NEO1, SYG1, MET30, TED1, SSM4, HIS6, RPL2B, YIA6, EPS1, CFD1, SQT1, YIR020C, YVH1,
DAL2, MGA2, LYS1, NRE1, GTT1, YPS6, YJL213W, OPT1, NUC1, ACO2, PHO90, ELO1, YJL193W, RPS14B, RPS22A, MNN5, MNN11, RBH1, RPL17B, CPS1, PIR5, SSY5, VPS35, RPA34, TIF2,
LCB3, URA2, GCD14, NCA3, CCT7, UTP10, GSH1, SAP185, PHS1, RNR2, RRN7, CCT3, NOP9, CCT8, OST1, AVT1, MPP10, GPI14, ILV3, RBH2, CPR7, GEF1, URB2, NUP85, UTR1,
CCT5, LIA1, MIR1, YJR096W, RSM26, ADO1, CPA2, PXP2, ATP2, RPS5, YJR124C, STR2, MNS1, MET5, HOM6, PMT4, RPS4A, YJR146W, HMS2, BAT2, HXT16, SRY1, URA1, SAC1, TRP3,
UBA1, EMC3, LOS1, TOR2, MNN4, PTK1, MST1, DPH2, SPE1, FAS1, PRS1, RPL17A, LST4, EBP2, NNK1, PIR1, APE2, RSM22, AVT3, LTV1, OCT1, PMU1, OAC1, RAD27, HAP4,
AAT1, HSL1, YPF1, CYT2, HOT13, RRP14, TEF4, VMA5, DHR2, PSG1, AAN1, STB6, NUP100, MNR2, MSN4, FBA1, NUP120, TMA19, DCW1, RGT1, TUL1, YKL033W-A, TTI1, MAE1, URA6,
MAK11, SPT23, SWD2, URB1, MRT4, LAC1, RPL14A, BYE1, AUR1, MRPL13, YKR018C, DBP7, GCN3, CAF4, GAP1, SHB17, NAP1, TRK2, MRS4, TRM2, RPS21A, TIF1, PAM17, CCP1, GPT2,
MSA2, TRZ1, MTD1, RPF2, NUP133, PRP16, TVP38, SRP40, PTR2, PCK1, BAS1, YCT1, FRE6, YBT1, RPL8B, SDH2, GRC3, RIX7, GPI13, TPO1, KNS1, DPS1, BPT1, PUF3, SOF1,
DRS1, DNM1, NOC3, THI73, PAM18, PPR1, BRE2, MEU1, POM34, YEH2, IZH3, AAT2, RPL15A, YLR030W, RAD5, YLR046C, FRE8, RPS0B, NRS1, MNL2, SHM2, FRS1, BMT6, PET309, MEF1,
RPL10, FMP25, EMP70, GAA1, ALT1, XDJ1, KIN2, CDC45, REA1, CFT2, DIP2, ZRT2, NHA1, SLS1, SPE4, GID11, YLR152C, ACS2, YLR162W, MAS1, SHH4, CBF5, SAM1, TOS4, EMG1,
ATG26, PWP1, NOP56, MSS51, SEC13, CCC1, UTP13, IFH1, THI7, CSC1, MAP1, RCK2, YEF3, HAP1, GSY2, NEJ1, BOP2, DBP9, CTS1, GUF1, YLR297W, YLR302C, MET17, ACO1, STT4,
IMH1, CDC25, MRPL15, RPS25B, SGD1, FKS1, KAP95, ORM2, TAL1, ILV5, ADE13, STE11, NMD4, ELO3, IKI3, STE23, ATP10, AFG2, DUS3, SFP1, UTP21, URA4, SEN1, IMD3, RPS1A,
VMA6, HMG2, LEU3, GAB1, MSC1, RSC9, PGA3, NDI1, NGL3, ATR1, URA5, MDM1, NUP188, ARG81, VPS9, YML096W, UTP14, RPM2, YML082W, DUS1, DAK1, RPS1B, OGG1, NTE1, HUG1,
IMD4, RSE1, PRP39, AMD1, NDC1, YOX1, RPS18B, RPS17A, NSE5, APT1, OST6, YML018C, PSP2, PPZ1, SPT5, GIS4, GLO1, PLB2, PLB1, CLU1, BUD22, ERG5, SOK2, STB4, FMS1,
MSS1, MRPL3, RCH1, IMP2, NUP116, CSM3, ERB1, ARG7, PDS5, SEC14, ISF1, ADH3, VBA1, YTA12, AIP1, UTP15, CTF13, SNO1, SNZ1, LAF1, YMR103C, YPK2, ILV2, YMR114C, ASC1,
SHH3, ADE17, RPL15B, STO1, ECM16, POM152, RRB1, GID8, RIM11, RPL13B, RPS16A, NDE1, YMR155W, AIM36, MME1, ECM5, RGM1, GCV2, SPG5, ICY1, TOM40, PFK2, ERG12, EFR3, GUA1,
ESC1, FMP42, MTF1, RRP5, YHM2, RPL20A, ZRC1, ADG3, FAA4, PET111, TRM732, URA10, SCS7, HSH155, HAS1, TDA1, HER2, LCB1, PRC1, ADE4, GAS1, PSE1, NIP1, UPA2, ELP6,
YMR317W, ADH6, YMR321C, RPD3, PEX6, EGT2, LEM3, ABH1, PHA2, EMW1, SKP2, MCK1, BXI1, RPS19B, RPL18B, MRX6, RIM21, MID1, CAF40, SEC21, MRPL10, ERG24, MET2, BOR1, TOF1,
BNI1, LYP1, PDR17, YIF1, POL2, ORC5, FOL1, RPA49, CRS1, SLA2, ZWF1, NAR1, KEX2, YTP1, BNI4, PDR16, POP1, ADE12, ALG9, SSB2, PSY2, WHI3, YNL195C, YNL194C, YNL190W,
SRP1, UBP10, NPR1, IPI3, RPS3, TDA7, NOP13, SKO1, BNI5, RIA1, YGP1, MPF1, MEP2, AAH1, THO2, YNL134C, KRE33, NRK1, ESBP6, NMA111, NCS2, YNL115C, DBP2, LEU4, POL1,
AVT4, YNL095C, MKT1, EOS1, APJ1, MLF3, MSK1, LAT1, RPL16B, RPL9B, SUN4, AQR1, NOP2, POR1, SFB2, LAP2, IDH1, KTR5, EFM6, FAP1, HDA1, PUB1, HEF3, LRO1, URK1,
ACC1, TIM23, YNR021W, ABZ1, SOL1, DBP6, COQ2, LYS9, BRE5, POP2, NOG2, HOL1, BIO3, YNR061C, DSE4, YNR071C, HXT17, MAN2, ENB1, HPF1, FRE7, GRE2, PEX11, CTR9, PPM2,
ARG8, PFK27, ALR1, TRM11, SMF1, RPS19A, RPL18A, MCH4, YOL118C, ITR2, IZH4, SDD3, WRS1, HMI1, RFC4, YPQ1, SPO21, MSH2, PHM7, IRA2, BRX1, YOL075C, RIB2, MET22, APM4,
PRS5, MAM3, GPD2, ARG1, SPE2, RRT8, NOP12, MSE1, MDM38, IFM1, TSR4, DIS3, TAT2, RCL1, CSI2, PFA4, IZH2, RRP6, ALG6, UTP23, TIR4, AUS1, PET127, CIN5, DFG16,
AKR2, SHE4, DBP5, RAT1, ETT1, SGT1, RPL3, ALG8, ATX2, YVC1, ECM3, RKI1, RPS7A, NUP1, CRC1, RAS1, LEU9, CEX1, RPO31, RIO1, UBP2, ADE2, ORT1, EFT1, PNO1,
MDM32, SMP3, RPB2, PDR5, PET123, MTR10, YRR1, GLN4, LCB4, YRM1, ALE1, SER1, TUF1, MRM1, HIS3, DED1, NOC2, RET1, ODC2, MCP1, WTM2, KIN4, MET7, PUS7, ENV9,
GCD1, PNT1, PAC1, VPH1, YTM1, RRP36, YPK9, RRS1, TIM18, YOR302W, CPA1, MCH5, SLY41, SNU66, NOP58, DGK1, FAA1, LDB19, PRO2, MYO2, PDR10, MRS2, ALA1, KRE5, TEA1,
RPA43, RPA190, YOR342C, CIN1, MSC6, GDS1, VTS1, PDE2, PRT1, MRS6, GPB1, NUD1, AMF1, FRE5, FDH1, FEX1, SAM4, MDL2, DIM1, DIP5, YPL264C, FUM1, CLN2, YAH1, YPL245W,
HUT1, VMA11, FAS2, USV1, NEW1, GRE1, FMP40, FLC1, RPL1A, BMS1, NIP7, RKM1, TYW1, PGC1, YIG1, RPL7B, GUP2, POS5, MRN1, RTT10, PPQ1, MRPL40, COX10, CDC60, PEP4,
NOP53, KES1, POC4, RPL33A, GIP3, ISU1, COX11, RPL5, TBF1, NAN1, KAP120, DBP1, MRP51, MSD1, FMP30, ELP4, MSY1, NOG1, SSU1, RPS6A, YDC1, ELP3, RPS9A, YTA6, TIM50,
PDR12, SUR1, LEE1, DIG1, NOP4, PMA2, SRL4, SVL3, ERG10, MET12, RAD1, SWI1, HST2, RRP12, NCR1, CIT3, AIM45, RPA135, TIF6, YME1, YPR027C, HTS1, GLN1, VMA13, TIF5,
PUF2, MSF1, TAH18, ATG11, YMC1, FCY1, TKL1, YPR089W, RPL11A, FHL1, GLD1, RPC40, MRD1, PIS1, RGC1, MRI1, THI22, AXL1, ANT1, RRP9, MEP3, NOC4, ASN1, YPR147C, NCE102,
TPO3, KRE6, TIF3, JIP5, BET2, GDB1, OPT2, YPR196W, YPR203W, HRA1, SNR84, SNR87, GDH3, BDH2, BDH1, CNE1, FLC2, GEM1, GCV3, ERV46, CLN3, RBG1, FUN12, DRS2, MAK16,
FUN26, CCR4, FUN30, PSK1, TPD3, SWD1, RFA1, ADE1, SRO77, RTG3, SFT2, ATP1, BNA4, RPL23A, HOI1, CDC27, YBL081W, NUP170, ATG8, ILS1, RPS8A, AST1, UBP13, SEF1, PTC3,
MOH1, EDE1, COR1, FUI1, URA7, YBL036C, NCL1, PIM1, RFT1, FMT1, SCT1, UTP20, HTA2, HTB2, COQ1, UGA2, KAP104, GAL10, FUR4, RPL4A, HMT1, CSG2, SCO1, FAT1, QDR3,
TCM62, YRO2, TRM7, ECM2, BAP2, TAT1, PFF1, MIS1, RPL19A, AAC3, YBR085C-A, POL30, TOK1, ARG3, IML2, PRY3, NET1, PSF2, ARG2, UTP18, MPM1, COA3, NUP82, BNA3, TIM54,
MTR4, GYP6, NSP1, NUP192, HCA4, RDN25-2, YDR169C-A, YDR261C-C, LYS20, YHL015W-A, RDN5-6, YKL068W-A, YLR156C-A, LYS21, YLR154C-G, RRT15, YLR285C-A, CMC4, YNL277W-A, YOR376W-A, TRT2, AAP1, SNR24, SNR31, SNR44,
SNR6, SNR67, SUP19, YCL020W, YNCG0004W, YNCG0046W, RDT1, RDN5-2, RDN5-3

RNA-seq analysis - TF Over-expression vs WT (indirect evidence; Cromie 2017, PMID 28673928). Strain F45. Condition: 4 days of growth on YPD (with 2% glucose plus G418 to maintain plasmid selection) plates at 30 °C. Transcription factor gene overexpression. Genes positively regulated (1584):
SEO1, YMC2, VID24, LYS2, TKL2, TEF2, GRS1, PTC4, VMA2, AGP2, ATG42, IRA1, MAK5, SUP45, ADH5, RTC2, APD1, ICS2, EXO5, SMY2, SWD3, FZO1, RPS6B, MBA1, RPS9B,
RIM2, PGI1, FTH1, DUR12, PYC2, YBR220C, PDB1, PCS60, VHC1, PRP5, AAG1, GPX2, HIS7, ARO4, DUT1, SHM1, SLM6, EFM2, HSM3, CHK1, RIF1, PPS1, DUG2, SSH1, APE3,
YBR287W, APM3, CTP1, VBA2, SUL1, PCA1, MAL31, MAL32, CHA1, MRC1, KRR1, SPB1, LRE1, KTA1, EMC1, YCL042W, GLK1, ATG22, GFD2, HIS4, FRM2, AGP1, KCC4, LEU2, NFS1,
SGF29, STP22, LDB16, SAT4, ADP1, CWH43, HSP30, YCR023C, NPP1, FEN2, RPS14A, ELO2, PHO87, PER1, RRT12, BUD23, ARE1, THR4, PWP2, TVS1, BUD31, SED4, ATG15, PAT1, PTC6,
SRB8, RDS1, HXT15, YDL241W, PHO13, BRE4, SSB1, FMP45, TIM22, GDH2, PRR2, UGA4, NHP2, HEM3, ACK1, GGC1, SNF3, UFD2, RBS1, VMA1, MRX19, PCL9, DLD2, DLD1, GLT1,
UGA3, SFA1, NRP1, CDC9, DHH1, CMR1, SAS10, RPC53, NOP14, COP1, CCT4, RPL35B, CDC48, UBP1, NUP84, TRM3, POL3, PMT1, PMT5, UBX3, ASM4, SUB2, RPS16B, RPL13A, AHK1,
IDP1, SYO1, TSR1, USO1, PSA1, MCH1, STP4, SIT4, MTF2, PRP11, SIR2, NAT1, PRM7, BSC1, PUS9, GPR1, SLM3, DBP10, RTK1, OSH2, TSC13, NOP1, MED2, MCD1, SNQ2,
KCS1, GCV1, SES1, RPS11A, REG1, ARO3, EHD3, KRS1, ENA2, ENA1, HEM13, BAP3, HEM12, DBF4, PST1, MAK21, LCB2, RPS13, IPT1, TPS2, VPS41, PDC2, RRP8, VTC5, ILT1,
RLI1, GIS1, ARX1, TMS1, TMN2, TRS85, FOB1, ALT2, MRPL1, VBA4, TRM1, SWF1, ARO1, YCF1, MKC7, KGD2, NUM1, HOM2, TRM82, SUP35, RSM24, CCT6, RVB1, MSS116, RKM2,
COQ4, MSC2, UME6, GCD6, TCP1, ADR1, ADK1, HEM1, RTN1, LYS4, MRPL7, SEC26, AMD2, VHS1, RKM4, YDR262W, DIN7, AKR1, HEL2, CIA1, MSW1, PMP3, DPP1, HRQ1, SSD1,
SUR2, BFR2, PRO1, PFU1, SSF2, HIM1, ASP1, MRPL35, UTP4, YSP2, GPI8, MSN5, MRPS28, YDR341C, HXT7, HXT6, MRP1, YPS7, YPQ2, TRP4, ESC2, ESF1, BCS1, ARH1, RPP2B,
EFT2, CIN10, UBA2, SXM1, UTP5, HPT1, DIT1, PDR15, ADE8, SIZ1, RRP17, ERD1, SYF1, RPL12B, SNX41, BNA7, TIF35, CYM1, NPL3, GPI17, PPZ2, RPS17B, UTP6, RPS18A, PPN1,
PFA5, SPP41, RMT2, PKH3, UGO1, RPL27B, KRE2, RIB3, IZH1, PUF6, PLM2, PSP1, GRH1, URC2, CAB1, STL1, PAD1, DSF1, HXT13, SIT1, CAN1, NPR2, POL5, RPL12A, MAK10,
RML2, FRD1, GLY1, GTA1, UTR2, UTR4, ANP1, HYP2, MCM3, SPF1, BUD16, VMA3, RIP1, URA3, PXP1, MMS21, VAC8, GLC3, MNN1, FMP52, YND1, NUG1, ISC1, GCD11, ARB1,
ACA1, TPA1, HOM3, HIS1, FCY2, FCY21, FCY22, CEM1, ARG56, RNR1, ALD5, RPS24A, SER3, UTP7, ILV1, AIM10, DOT6, TRP2, MET6, PRS2, RPS8B, KAP123, SPR6, SLX8, RPL23B,
DSE1, RSP5, LCP5, EMP65, COX15, SPI1, PET122, MYG1, RAD4, PAB1, RPH1, RAD3, GRX4, PDA1, AGP3, ZNF1, SEC53, OTU1, FET5, RPO41, CAF16, BST1, BUD27, CDC4, SAD1,
GCN20, AIP5, CSS2, HIS2, MET10, RPL2A, PHO4, RSC8, IRC5, BNA6, YPS5, YGL258W-A, FZF1, HXK2, GUS1, CSE1, MTO1, YGL235W, ADE57, SAP4, VRG4, SDT1, COG1, CLG1, SKI8,
VAM7, SPT16, ARO8, MCM6, GCN1, YGL193C, IME4, COX4, TPN1, STR3, MPT5, XRN1, ROK1, SUA5, PMR1, RCK1, INO80, ARO2, RPL9A, RRT6, MRF1, GPI10, YGL140C, FLC3, RPL1B,
RSM23, RPS2, PRP43, YGL114W, RMD9, RPL28, LSG1, SRM1, PAN2, NUP145, GUP1, DBP3, HNM1, RPL7A, MNP1, MRH4, PYC1, SDS23, OLE1, HEM2, RPL30, SCW11, CWH41, TRP5, STT3,
ATE1, PUF4, ERG4, LEU1, PMA1, PMC1, COG7, PEX31, SEC9, YGR017W, UGA1, MTL1, GSC2, RPL26B, YGR035C, CAX4, NQM1, FMP48, ERG25, ADE6, COX18, VHT1, ROM1, TOM20, GCD2,
MRP13, RPL11B, PIL1, CTT1, NNF2, UTP22, VAS1, NOP7, CLB6, SHY1, SPT6, NUP57, MEP1, PPT1, ASN2, UTP8, PHB1, TPO2, ENP2, CYS4, CHO2, NSR1, TIF4631, MRPS35, PUS6,
ERG1, RNR4, QCR9, TYS1, TFG1, HGH1, CRH1, HIP1, YPP1, PMT6, ELP2, YGR201C, ADE3, SER2, RPS0A, GPI1, CCH1, DIE2, NAS6, SPG1, PFK1, SDA1, BRF1, MTM1, TNA1,
MES1, YGR266W, CWC22, YOR1, ZUO1, BIO2, IMA1, MAL13, MAL12, ARN1, EFM1, MUP3, RPL8A, OCA5, SPO11, YHL017W, RPS20, PRS3, YHL008C, LAG1, RPL14B, ERG11, TDA3, ARG4, DED81,
YHR020W, MAS2, YHI9, ERC1, YHR033W, PUT2, MSC7, SMF2, RPP1, SSZ1, RRP3, SSF1, DYS1, RRP4, ERG7, QNS1, YHR078W, NAM8, GAR1, HXT4, HXT5, APE4, MSH1, CIA2, EPT1,
FUR1, YHR131C, ECM14, NSG1, SPS100, DSE2, MRPL6, IMP3, SKG6, MTC6, RTT107, YAP1801, SOL3, NMD3, SPC97, STB5, SVP26, ERG9, MDM31, UTP9, RIX1, AIM18, RPS4B, MNL1, BAT1,
CSS1, YIL165C, NIT1, YIL163C, SUC2, COA1, GUT2, SLN1, PAN6, CCT2, TMA108, FLX1, RPL16A, ASG1, MET18, RRT14, KGD1, QDR2, HIS5, NUP159, HOS4, HPM1, YIL108W, SHQ1, LYS12,
UTP25, AVT7, AIM19, KTR7, AIR1, THS1, RPN2, SER33, MAM33, EFM4, YIL054W, GPP1, NEO1, SYG1, MET30, TED1, SSM4, HIS6, RPL2B, YIA6, EPS1, CFD1, SQT1, YIR020C, YVH1,
DAL2, MGA2, LYS1, NRE1, GTT1, YPS6, YJL213W, OPT1, NUC1, ACO2, PHO90, ELO1, YJL193W, RPS14B, RPS22A, MNN5, MNN11, RBH1, RPL17B, CPS1, PIR5, SSY5, VPS35, RPA34, TIF2,
LCB3, URA2, GCD14, NCA3, CCT7, UTP10, GSH1, SAP185, PHS1, RNR2, RRN7, CCT3, NOP9, CCT8, OST1, AVT1, MPP10, GPI14, ILV3, RBH2, CPR7, GEF1, URB2, NUP85, UTR1,
CCT5, LIA1, MIR1, YJR096W, RSM26, ADO1, CPA2, PXP2, ATP2, RPS5, YJR124C, STR2, MNS1, MET5, HOM6, PMT4, RPS4A, YJR146W, HMS2, BAT2, HXT16, SRY1, URA1, SAC1, TRP3,
UBA1, EMC3, LOS1, TOR2, MNN4, PTK1, MST1, DPH2, SPE1, FAS1, PRS1, RPL17A, LST4, EBP2, NNK1, PIR1, APE2, RSM22, AVT3, LTV1, OCT1, PMU1, OAC1, RAD27, HAP4,
AAT1, HSL1, YPF1, CYT2, HOT13, RRP14, TEF4, VMA5, DHR2, PSG1, AAN1, STB6, NUP100, MNR2, MSN4, FBA1, NUP120, TMA19, DCW1, RGT1, TUL1, YKL033W-A, TTI1, MAE1, URA6,
MAK11, SPT23, SWD2, URB1, MRT4, LAC1, RPL14A, BYE1, AUR1, MRPL13, YKR018C, DBP7, GCN3, CAF4, GAP1, SHB17, NAP1, TRK2, MRS4, TRM2, RPS21A, TIF1, PAM17, CCP1, GPT2,
MSA2, TRZ1, MTD1, RPF2, NUP133, PRP16, TVP38, SRP40, PTR2, PCK1, BAS1, YCT1, FRE6, YBT1, RPL8B, SDH2, GRC3, RIX7, GPI13, TPO1, KNS1, DPS1, BPT1, PUF3, SOF1,
DRS1, DNM1, NOC3, THI73, PAM18, PPR1, BRE2, MEU1, POM34, YEH2, IZH3, AAT2, RPL15A, YLR030W, RAD5, YLR046C, FRE8, RPS0B, NRS1, MNL2, SHM2, FRS1, BMT6, PET309, MEF1,
RPL10, FMP25, EMP70, GAA1, ALT1, XDJ1, KIN2, CDC45, REA1, CFT2, DIP2, ZRT2, NHA1, SLS1, SPE4, GID11, YLR152C, ACS2, YLR162W, MAS1, SHH4, CBF5, SAM1, TOS4, EMG1,
ATG26, PWP1, NOP56, MSS51, SEC13, CCC1, UTP13, IFH1, THI7, CSC1, MAP1, RCK2, YEF3, HAP1, GSY2, NEJ1, BOP2, DBP9, CTS1, GUF1, YLR297W, YLR302C, MET17, ACO1, STT4,
IMH1, CDC25, MRPL15, RPS25B, SGD1, FKS1, KAP95, ORM2, TAL1, ILV5, ADE13, STE11, NMD4, ELO3, IKI3, STE23, ATP10, AFG2, DUS3, SFP1, UTP21, URA4, SEN1, IMD3, RPS1A,
VMA6, HMG2, LEU3, GAB1, MSC1, RSC9, PGA3, NDI1, NGL3, ATR1, URA5, MDM1, NUP188, ARG81, VPS9, YML096W, UTP14, RPM2, YML082W, DUS1, DAK1, RPS1B, OGG1, NTE1, HUG1,
IMD4, RSE1, PRP39, AMD1, NDC1, YOX1, RPS18B, RPS17A, NSE5, APT1, OST6, YML018C, PSP2, PPZ1, SPT5, GIS4, GLO1, PLB2, PLB1, CLU1, BUD22, ERG5, SOK2, STB4, FMS1,
MSS1, MRPL3, RCH1, IMP2, NUP116, CSM3, ERB1, ARG7, PDS5, SEC14, ISF1, ADH3, VBA1, YTA12, AIP1, UTP15, CTF13, SNO1, SNZ1, LAF1, YMR103C, YPK2, ILV2, YMR114C, ASC1,
SHH3, ADE17, RPL15B, STO1, ECM16, POM152, RRB1, GID8, RIM11, RPL13B, RPS16A, NDE1, YMR155W, AIM36, MME1, ECM5, RGM1, GCV2, SPG5, ICY1, TOM40, PFK2, ERG12, EFR3, GUA1,
ESC1, FMP42, MTF1, RRP5, YHM2, RPL20A, ZRC1, ADG3, FAA4, PET111, TRM732, URA10, SCS7, HSH155, HAS1, TDA1, HER2, LCB1, PRC1, ADE4, GAS1, PSE1, NIP1, UPA2, ELP6,
YMR317W, ADH6, YMR321C, RPD3, PEX6, EGT2, LEM3, ABH1, PHA2, EMW1, SKP2, MCK1, BXI1, RPS19B, RPL18B, MRX6, RIM21, MID1, CAF40, SEC21, MRPL10, ERG24, MET2, BOR1, TOF1,
BNI1, LYP1, PDR17, YIF1, POL2, ORC5, FOL1, RPA49, CRS1, SLA2, ZWF1, NAR1, KEX2, YTP1, BNI4, PDR16, POP1, ADE12, ALG9, SSB2, PSY2, WHI3, YNL195C, YNL194C, YNL190W,
SRP1, UBP10, NPR1, IPI3, RPS3, TDA7, NOP13, SKO1, BNI5, RIA1, YGP1, MPF1, MEP2, AAH1, THO2, YNL134C, KRE33, NRK1, ESBP6, NMA111, NCS2, YNL115C, DBP2, LEU4, POL1,
AVT4, YNL095C, MKT1, EOS1, APJ1, MLF3, MSK1, LAT1, RPL16B, RPL9B, SUN4, AQR1, NOP2, POR1, SFB2, LAP2, IDH1, KTR5, EFM6, FAP1, HDA1, PUB1, HEF3, LRO1, URK1,
ACC1, TIM23, YNR021W, ABZ1, SOL1, DBP6, COQ2, LYS9, BRE5, POP2, NOG2, HOL1, BIO3, YNR061C, DSE4, YNR071C, HXT17, MAN2, ENB1, HPF1, FRE7, GRE2, PEX11, CTR9, PPM2,
ARG8, PFK27, ALR1, TRM11, SMF1, RPS19A, RPL18A, MCH4, YOL118C, ITR2, IZH4, SDD3, WRS1, HMI1, RFC4, YPQ1, SPO21, MSH2, PHM7, IRA2, BRX1, YOL075C, RIB2, MET22, APM4,
PRS5, MAM3, GPD2, ARG1, SPE2, RRT8, NOP12, MSE1, MDM38, IFM1, TSR4, DIS3, TAT2, RCL1, CSI2, PFA4, IZH2, RRP6, ALG6, UTP23, TIR4, AUS1, PET127, CIN5, DFG16,
AKR2, SHE4, DBP5, RAT1, ETT1, SGT1, RPL3, ALG8, ATX2, YVC1, ECM3, RKI1, RPS7A, NUP1, CRC1, RAS1, LEU9, CEX1, RPO31, RIO1, UBP2, ADE2, ORT1, EFT1, PNO1,

Systematic name: YPL049C
Product: Dig1p
